A KEGG ortholog group

Reactions catalysed:
- Furfural + H2O + Oxygen <=> 2-Furoate + Hydrogen peroxide (R10212)
- 5-Hydroxymethyl-2-furaldehyde + H2O + Oxygen <=> 5-Hydroxymethyl-2-furoate + Hydrogen peroxide (R10216)
- 5-Hydroxymethyl-2-furaldehyde + 3 Oxygen + 2 H2O <=> 2,5-Furandicarboxylate + 3 Hydrogen peroxide (R10858)

Pathways:
- Furfural degradation (map00365)
- Metabolic pathways (map01100)
- Microbial metabolism in diverse environments (map01120)

Functional classification:
- Enzymes > 1. Oxidoreductases > 1.1  Acting on the CH-OH group of donors > 1.1.3  With oxygen as acceptor > 1.1.3.47  5-(hydroxymethyl)furfural oxidase

The ortholog described above: 5-(hydroxymethyl)furfural/furfural oxidase
KEGG ortholog K16873
Symbol: hmfH
EC: 1.1.3.47, 1.1.3.-

Cross-references:
- COG: COG2303

References:
- Koopman F et al. Identification and characterization of the furfural and 5-(hydroxymethyl)furfural degradation pathways of Cupriavidus basilensis HMF14. Proc Natl Acad Sci U S A 107:4919-24 (2010) doi:10.1073/pnas.0913039107
- Dijkman WP and Fraaije MW. Discovery and characterization of a 5-hydroxymethylfurfural oxidase from Methylovorus sp. strain MP688. Appl Environ Microbiol 80:1082-90 (2014) doi:10.1128/AEM.03740-13
